Isradipine Action Pathway
Source: PathBank, through Pathway Commons. Organism: Homo sapiens.
Genes (45): ABCC8, ABCC9, ALG10B, ATP1A1, ATP1A2, ATP1A3, ATP1A4, ATP1B1, ATP1B2, ATP1B3, CACNA1C, CACNA1G, CACNA1H, CACNA2D2, CACNB1, DLG1, FXYD2, HCN4, KCNA5, KCND3, KCNE1, KCNE2, KCNH2, KCNIP2, KCNJ11, KCNJ2, KCNJ3, KCNJ4, KCNJ5, KCNJ8, KCNK1, KCNQ1, RYR2, SCN5A, SCNN1A, SCNN1B, SCNN1D, SCNN1G, SLC8A1, SNTA1, SNTB1, SNTB2, TPM1, TPM2, TRPV5
Small molecules (3): calcium(2+); potassium(1+); sodium(1+)
These relations were computed from reaction records, so a cited paper may support only one of the underlying steps.

Relations between its molecules:
Each of ABCC8, ABCC9, KCNA5, KCND3, KCNE1, KCNE2, KCNH2, KCNIP2, KCNJ11, KCNJ2, KCNJ3, KCNJ4, KCNJ5, KCNJ8, KCNK1, KCNQ1 catalyses a step that precedes the step catalysed by ATP1A1, ATP1A2, ATP1A3, ATP1A4, ATP1B1, ATP1B2, ATP1B3, FXYD2 [PMID 2430951, 2477373, 2559024, 2838329, 8798450, 8918259 and 64 more]; HCN4.
Each of ALG10B, SNTA1, SNTB1, SNTB2 catalyses a step that precedes the step catalysed by ATP1A1, ATP1A2, ATP1A3, ATP1A4, ATP1B1, ATP1B2, ATP1B3, FXYD2, HCN4.
Each of ATP1A1, ATP1A2, ATP1A3, ATP1A4, ATP1B1, ATP1B2, ATP1B3, FXYD2 catalyses a step that precedes the step catalysed by ABCC8, ABCC9, KCNA5, KCND3, KCNE1, KCNE2, KCNH2, KCNIP2, KCNJ11, KCNJ2, KCNJ3, KCNJ4, KCNJ5, KCNJ8, KCNK1, KCNQ1 [PMID 2430951, 2477373, 2559024, 2838329, 8798450, 8918259 and 64 more]; ALG10B, SNTA1, SNTB1, SNTB2; DLG1, SCN5A, SCNN1A, SCNN1B, SCNN1D, SCNN1G [PMID 1309946, 1325650, 2430951, 2477373, 2559024, 2838329 and 51 more]; SLC8A1 [PMID 1374913, 2430951, 2477373, 2559024, 2838329, 8021246 and 12 more].
Each of CACNA1C, CACNA2D2, CACNB1, TRPV5 catalyses a step that precedes the step catalysed by RYR2; SLC8A1 [PMID 1309948, 1374913, 2457808, 2844759, 5961668, 6218823 and 54 more].
Each of CACNA1G, CACNA1H catalyses a step that precedes the step catalysed by RYR2, SLC8A1.
Each of DLG1, SCN5A, SCNN1A, SCNN1B, SCNN1D, SCNN1G catalyses a step that precedes the step catalysed by ATP1A1, ATP1A2, ATP1A3, ATP1A4, ATP1B1, ATP1B2, ATP1B3, FXYD2 [PMID 1309946, 1325650, 2430951, 2477373, 2559024, 2838329 and 51 more]; HCN4.
HCN4 catalyses a step that precedes the step catalysed by ABCC8, ALG10B, DLG1, KCNA5, KCND3, KCNE1, KCNE2, KCNH2, KCNIP2, KCNJ2, KCNJ3, KCNJ4, KCNJ5, KCNJ8, KCNK1, KCNQ1, SCN5A, SCNN1A, SCNN1B, SCNN1D, SCNN1G, SLC8A1, SNTA1, SNTB1, SNTB2; ABCC9, KCNJ11 [PMID 9023774, 9230439, 9452476, 9831708, 10025409, 10219239 and 55 more].
SLC8A1 catalyses a step that precedes the step catalysed by ATP1A1, ATP1A2, ATP1A3, ATP1A4, ATP1B1, ATP1B2, ATP1B3, FXYD2 [PMID 1374913, 2430951, 2477373, 2559024, 2838329, 8021246 and 12 more]; CACNA1C, CACNA2D2, CACNB1, TRPV5 [PMID 1309948, 1374913, 2457808, 2844759, 5961668, 6218823 and 54 more]; CACNA1G, CACNA1H, HCN4.
Each of ABCC8, ABCC9, KCNA5, KCND3, KCNE1, KCNE2, KCNH2, KCNIP2, KCNJ11, KCNJ2, KCNJ3, KCNJ4, KCNJ5, KCNJ8, KCNK1, KCNQ1 controls transport of the chemical potassium(1+) [PMID 9023774, 9230439, 9452476, 9831708, 10025409, 10219239 and 51 more].
Each of ALG10B, DLG1 controls transport of the chemical potassium(1+).
Each of ATP1A1, ATP1A2, ATP1A3, ATP1A4, ATP1B1, ATP1B2, ATP1B3 controls transport of the chemical sodium(1+) [PMID 2430951, 2477373, 2559024, 2838329, 8798450, 8918259 and 7 more]; potassium(1+) [PMID 2430951, 2477373, 2559024, 2838329, 8798450, 8833915 and 10 more].
Each of CACNA1C, CACNA2D2 controls transport of the chemical calcium(2+) [PMID 1309948, 2457808, 2844759, 5961668, 6218823, 7641683 and 63 more].
Each of CACNA1G, CACNA1H controls transport of the chemical calcium(2+).
Each of CACNB1, TRPV5 controls transport of the chemical calcium(2+) [PMID 1309948, 2457808, 2844759, 5961668, 6218823, 8107964 and 49 more].
FXYD2 controls transport of the chemical potassium(1+), sodium(1+) [PMID 2430951, 2477373, 2559024, 2838329, 8798450, 8918259 and 7 more].
HCN4 controls transport of the chemical sodium(1+); potassium(1+) [PMID 9023774, 9230439, 9452476, 9831708, 10025409, 10219239 and 51 more].
RYR2 controls transport of the chemical calcium(2+) [PMID 2298749, 2321095, 2536303, 7588753, 8809036, 9395096 and 10 more].
Each of SCN5A, SCNN1A, SCNN1B, SCNN1D, SCNN1G controls transport of the chemical sodium(1+) [PMID 1309946, 1325650, 7720699, 8626462, 8987816, 9037075 and 38 more].
SLC8A1 controls transport of the chemical calcium(2+), sodium(1+) [PMID 1374913, 8021246, 12406570, 20298697, 26421717].
Each of SNTA1, SNTB1, SNTB2 controls transport of the chemical sodium(1+).
Found in complexes with one another: ATP1A1, ATP1A2, ATP1A3, ATP1A4, ATP1B1, ATP1B2, ATP1B3, FXYD2 [PMID 14681455, 18075585, 19542013, 21228272, 25772291, 35803952 and 1 more].
Found in complexes with one another: ABCC8, ABCC9, KCNJ11, KCNJ8 [PMID 9182806, 9382894, 9488482, 9831708, 10194514, 14681455 and 6 more].
Found in complexes with one another: SCN5A, SNTA1, SNTB1, SNTB2 [PMID 14681455, 19899002, 29068540].
Found in complexes with one another: ALG10B, KCNE2, KCNH2 [PMID 10219239, 14681455].
Found in complexes with one another: CACNA1C, CACNA2D2, CACNB1.
Found in complexes with one another: CACNA1G, CACNA1H.
Found in complexes with one another: DLG1, KCNA5.
Found in complexes with one another: KCND3, KCNIP2.
Found in complexes with one another: KCNE1, KCNQ1 [PMID 12623297, 14681455, 20974964, 25037568].
Found in complexes with one another: KCNJ2, KCNJ4.
Found in complexes with one another: KCNJ3, KCNJ5 [PMID 9478984, 9765280, 14681455].
Found in complexes with one another: TPM1, TPM2.